UDP-D-glucose
KEGG glycan G10608
Also called: UDP-glucose; Uridine diphosphate glucose; (UDP-Glc)1

Properties:
- Composition: (UDP-Glc)1

Reactions:
- 1,3-beta-D-Glucan(n) + UDP-D-glucose <=> 1,3-beta-D-Glucan(n+1) + UDP (R06020, EC 2.4.1.34)
- 1,4-beta-D-Glucan(n) + UDP-D-glucose <=> 1,4-beta-D-Glucan(n+1) + UDP (R06023, EC 2.4.1.12)
- UDP-D-glucose + D-Fructose <=> Sucrose + UDP (R06036, EC 2.4.1.13)
- UDP-D-glucose + D-Glucose 6-phosphate <=> UDP + Trehalose 6-phosphate (R06043, EC 2.4.1.15)
- 1,3-alpha-D-Glucan(n) + UDP-D-glucose <=> 1,3-alpha-D-Glucan(n+1) + UDP (R06045, EC 2.4.1.183)
- 1,4-alpha-D-Glucan(n) + UDP-D-glucose <=> 1,4-alpha-D-Glucan(n+1) + UDP (R06051, EC 2.4.1.11)
- UDP-D-glucose + N-Acetyl-D-glucosaminyldiphosphoundecaprenol <=> UDP + beta-D-Glucosyl-1,4-N-acetyl-D-glucosaminyldiphosphoundecaprenol (R06062, EC 2.4.1.188)
- UDP-D-glucose + D-Fructose 6-phosphate <=> UDP + Sucrose 6'-phosphate (R06073, EC 2.4.1.14)
- G10558 + UDP-D-glucose <=> G10559 + UDP (R06181, EC 2.4.1.53)
- UDP-D-glucose + alpha-D-Glucose 6-phosphate <=> UDP + Trehalose 6-phosphate (R06226, EC 2.4.1.15)
- UDP-D-glucose + N-Acylsphingosine <=> UDP + Glucosylceramide (R06275, EC 2.4.1.80)
- UDP-D-glucose + [Protein]-L-serine <=> UDP + G13051 (R09315, EC 2.4.1.376)
- UDP-D-glucose + G13052 <=> UDP + G10981 (R09316, EC 2.4.1.-)
- UDP-D-glucose + G13195 <=> UDP + G13196 (R12817, EC 2.4.1.-)
- n UDP-D-glucose + PolyGroP-WTA <=> n UDP + alpha-Glycosylated WTA (R12862, EC 2.4.1.52)
- n UDP-D-glucose + PolyRboP-WTA <=> n UDP + beta-Glycosylated WTA (R12866, EC 2.4.1.53)
- UDP-D-glucose + 1,2-Diacyl-sn-glycerol <=> UDP + beta-Glc-DAG (R12898, EC 2.4.1.315)
- UDP-D-glucose + beta-Glc-DAG <=> UDP + Glc2-DAG (R12899, EC 2.4.1.315)
- UDP-D-glucose + 1,2-Diacyl-sn-glycerol <=> UDP + alpha-Glc-DAG (R12902, EC 2.4.1.337)

Pathways:
- Teichoic acid biosynthesis (map00552)

Comment:
- Same as: C00029
